# MetR regulon

Organism: Enterobacter sp. 638
Source: RegPrecise 3
Regulator type: Transcription factor
Regulation mode: repressor (activator)
Size: 11 genes in 10 operons
Method: comparative genomics reconstruction; positions are relative to the first gene's start codon

Regulated operons:
Operon metR
  Site: GTGAAGGACTTTCAT at -13 (score 4.9)
  metR (Ent638_3968): Homocysteine-responsive transcriptional regulator of methionine metabolism, LysR family
Operon glyA
  Site: ATGAAAAATGTGCAT at -214 (score 4.6)
  glyA (Ent638_3036): Serine hydroxymethyltransferase (EC 2.1.2.1)
Operon metE2
  Sites: ATGAACATTTTGCGT at -191 (score 3.8); ATGAATAAAATTCAT at -152 (score 4.4); ATGAATTTTTCTCGG at -132 (score 3.6)
  metE2 (Ent638_1987): Methionine synthase II, vitamin-B12 independent (EC 2.1.1.14)
Operon luxS
  Site: ATGCGCGTCTTTCAT at -83 (score 4.2)
  luxS (Ent638_3167): S-ribosylhomocysteine lyase (EC 4.4.1.21) / Autoinducer-2 production protein LuxS
Operon hmp
  Site: ATGCACATTTTTCAT at -103 (score 4.6)
  hmp (Ent638_3037): Flavohemoprotein (Hemoglobin-like protein) (Flavohemoglobin) (Nitric oxide dioxygenase) (EC 1.14.12.17)
Operon metH
  Site: GTGAACATGTCTCAT at -105 (score 4.5)
  metH (Ent638_0222): 5-methyltetrahydrofolate--homocysteine methyltransferase (EC 2.1.1.13)
Operon metF
  Sites: ATGAACTTCTTTCAT at -156 (score 4.7); CTGAACATTCCTCAC at -136 (score 4.3); ATGAGCTTTTTTCAC at 0 (score 4.6)
  metF (Ent638_4033): 5,10-methylenetetrahydrofolate reductase (EC 1.5.1.20)
Operon metA
  Site: GTGAAACTTTCTCAC at -111 (score 4.8)
  metA (Ent638_0217): Homoserine O-succinyltransferase (EC 2.3.1.46)
Operon metE
  Site: ATGAAAGTCCTTCAC at -249 (score 4.9)
  metE (Ent638_3967): 5-methyltetrahydropteroyltriglutamate--homocysteine methyltransferase (EC 2.1.1.14)
Operon PF08908-metE2-2
  Site: ATGAAGAAACCTCAT at -186 (score 4.6)
  PF08908 (Ent638_2112): Protein of unknown function DUF1852
  metE2-2 (Ent638_2113): Methionine synthase II, vitamin-B12 independent (EC 2.1.1.14)

Biological process: Methionine biosynthesis
Effector: Homocysteine
Regulator family: LysR
Regulator locus tag: Ent638_3968
Regulog: MetR - Enterobacteriales
